Pathway: lipoprotein biosynthesis (signal peptide cleavage)
Organism: Campylobacter jejuni subsp. jejuni serotype O:6 (strain 81116 / NCTC 11828)

Class: Protein modification

Member: Lipoprotein signal peptidase, gene lspA (C8J_0337), UniProt A8FKE9, EC 3.4.23.36
  Release of signal peptides from bacterial membrane prolipoproteins. Hydrolyzes -Xaa-Yaa-Zaa-|-(S,diacylglyceryl)Cys-, in which Xaa is hydrophobic (preferably Leu), and Yaa (Ala or Ser) and Zaa (Gly or Ala) have small, neutral side chains.
  Location: Cell inner membrane; Multi-pass membrane protein
  Evidence for the pathway: by sequence model
